Organism: Desulfotalea psychrophila (strain LSv54 / DSM 12343)

Member: 2-dehydro-3-deoxyphosphooctonate aldolase, gene kdsA (DP0765), UniProt Q6AQ79, EC 2.5.1.55
  D-arabinose 5-phosphate + phosphoenolpyruvate + H2O = 3-deoxy-alpha-D-manno-2-octulosonate-8-phosphate + phosphate [RHEA:14053]
  Location: Cytoplasm
  Evidence for the pathway: by sequence model

Pathway: lipopolysaccharide biosynthesis (bacterial outer membrane biogenesis) in Desulfotalea psychrophila (strain LSv54 / DSM 12343).
